Possible Mus musculus genes, matched automatically to the figure's text: Pdc, Ifna, Hmgb1

Caption: a C1q activates the classical complement pathway and induces phagocytosis, allowing apoptotic debris clearance. C1q also maintains quiescence by inhibiting antigen-presenting DC differentiation, which induces adaptive immunity. In the presence of DAMPs or PAMPs, such as HMGB1, C1q not only inhibits proinflammatory cytokine production but also promotes anti-inflammatory (M2) macrophage polarization that is critical for the resolution of inflammation. Once SLE develops, C1q suppresses DNA-containing immune complex (IC)-mediated pDC activation. b In contrast, in neuroinflammation or tumors, C1q promotes disease progression. In amyloid β plaques in AD or neuroinflammation, C1q promotes A1 astrocytes and activates microglia that degrade neurons. C1q and HMGB1 promote the loss of dendritic complexity and cognitive impairment. C1q inhibits CD8 + T cells and DCs that kill tumor cells.
Paper: Understanding the contextual functions of C1q and LAIR-1 and their applications. Myoungsun Son. Exp Mol Med. 2022 May 13 ;54(5):567-572. PMC9098383, F1
Pathway figure: Fundamental roles of C1q
